Tryptophan biosynthesis in Acetobacter fabarum
Subsystem of Ankrah2021 - Genome scale metabolic model of Drosophila gut microbe Acetobacter fabarum (BioModels MODEL2002040002), a genome-scale metabolic model of Acetobacter fabarum. It holds 8 reactions and 8 genes.

- chorismate + Ammonium → Anthranilate + H2O + H+ + Pyruvate in the cytoplasm. Anthranilate synthase 2 (EC 4.1.3.27), encoded by (HK20_01590 and HK20_01585) or HK20_00400.
- Anthranilate + 5-Phospho-alpha-D-ribose 1-diphosphate → Diphosphate + N-(5-Phospho-D-ribosyl)anthranilate in the cytoplasm. Anthranilate phosphoribosyltransferase (EC 2.4.2.18), encoded by HK20_01585.
- N-(5-Phospho-D-ribosyl)anthranilate → 1-(2-Carboxyphenylamino)-1-deoxy-D-ribulose 5-phosphate in the cytoplasm. Phosphoribosylanthranilate isomerase (irreversible) (EC 5.3.1.24), encoded by HK20_00115.
- 1-(2-Carboxyphenylamino)-1-deoxy-D-ribulose 5-phosphate + H+ → C-(3-Indolyl)-glycerol 3-phosphate + CO2 + H2O in the cytoplasm. Indole-3-glycerol-phosphate synthase (EC 4.1.1.48), encoded by HK20_01575.
- C-(3-Indolyl)-glycerol 3-phosphate + L-Serine → Glyceraldehyde 3-phosphate + H2O + L-Tryptophan in the cytoplasm. Tryptophan synthase (indoleglycerol phosphate) (EC 4.2.1.20), encoded by (HK20_03225 and HK20_03230) or HK20_12550.
- C-(3-Indolyl)-glycerol 3-phosphate ⇌ Glyceraldehyde 3-phosphate + Indole in the cytoplasm. TRPS3r (EC 4.2.1.20), encoded by (HK20_03225 and HK20_03230) or HK20_12550.
- Indole + L-Serine → H2O + L-Tryptophan in the cytoplasm. Tryptophan synthase (indole) (EC 4.2.1.20), encoded by (HK20_03225 and HK20_03230) or HK20_12550.
- chorismate + L-Glutamine → Anthranilate + L-Glutamate + H+ + Pyruvate in the cytoplasm. Anthranilate synthase (EC 4.1.3.27), encoded by (HK20_01590 and HK20_01585) or HK20_00400.

Genes: HK20_01590, HK20_01585, HK20_00400, HK20_00115, HK20_01575, HK20_03225, HK20_03230, HK20_12550